Lipid (ester bond) hydrolysis; Reduction: reactions of human microbiome metabolites

Source: MiMeDB, the Microbial Metabolites Database

Reactions (main precursor => main product):
TG(12:0/14:1(9Z)/14:1(9Z)) => DG(14:1(9Z)/14:1(9Z)/0:0); enzyme: Triacylglycerol lipase 4; found in 7 microbes, among them Saccharomyces cerevisiae, Schizosaccharomyces pombe; source RHEA
TG(12:0/14:1(9Z)/16:0) => DG(16:0/14:1(9Z)/0:0); enzyme: Triacylglycerol lipase 4; found in 7 microbes, among them Saccharomyces cerevisiae, Schizosaccharomyces pombe; source RHEA
TG(12:0/14:1(9Z)/16:1(9Z)) => DG(16:1(9Z)/14:1(9Z)/0:0); enzyme: Triacylglycerol lipase 4; found in 7 microbes, among them Saccharomyces cerevisiae, Schizosaccharomyces pombe; source RHEA
TG(12:0/14:1(9Z)/18:0) => DG(18:0/14:1(9Z)/0:0); enzyme: Triacylglycerol lipase 4; found in 7 microbes, among them Saccharomyces cerevisiae, Schizosaccharomyces pombe; source RHEA
TG(12:0/14:1(9Z)/18:1(9Z)) => DG(18:1(9Z)/14:1(9Z)/0:0); enzyme: Triacylglycerol lipase 4; found in 7 microbes, among them Saccharomyces cerevisiae, Schizosaccharomyces pombe; source RHEA
TG(12:0/14:1(9Z)/20:0) => DG(20:0/14:1(9Z)/0:0); enzyme: Triacylglycerol lipase 4; found in 7 microbes, among them Saccharomyces cerevisiae, Schizosaccharomyces pombe; source RHEA
TG(12:0/14:1(9Z)/20:1(13Z)) => DG(20:1(13Z)/14:1(9Z)/0:0); enzyme: Triacylglycerol lipase 4; found in 7 microbes, among them Saccharomyces cerevisiae, Schizosaccharomyces pombe; source RHEA
TG(12:0/14:1(9Z)/22:0) => DG(22:0/14:1(9Z)/0:0); enzyme: Triacylglycerol lipase 4; found in 7 microbes, among them Saccharomyces cerevisiae, Schizosaccharomyces pombe; source RHEA
TG(12:0/15:0/15:0) => DG(15:0/15:0/0:0); enzyme: Triacylglycerol lipase 4; found in 7 microbes, among them Saccharomyces cerevisiae, Schizosaccharomyces pombe; source RHEA
TG(12:0/15:0/15:1(9Z)) => DG(15:1(9Z)/15:0/0:0); enzyme: Triacylglycerol lipase 4; found in 7 microbes, among them Saccharomyces cerevisiae, Schizosaccharomyces pombe; source RHEA
TG(12:0/15:0/16:0) => DG(16:0/15:0/0:0); enzyme: Triacylglycerol lipase 4; found in 7 microbes, among them Saccharomyces cerevisiae, Schizosaccharomyces pombe; source RHEA
TG(12:0/15:0/16:1(9Z)) => DG(16:1(9Z)/15:0/0:0); enzyme: Triacylglycerol lipase 4; found in 7 microbes, among them Saccharomyces cerevisiae, Schizosaccharomyces pombe; source RHEA
TG(12:0/15:0/18:0) => DG(18:0/15:0/0:0); enzyme: Triacylglycerol lipase 4; found in 7 microbes, among them Saccharomyces cerevisiae, Schizosaccharomyces pombe; source RHEA
TG(12:0/15:0/18:1(9Z)) => DG(18:1(9Z)/15:0/0:0); enzyme: Triacylglycerol lipase 4; found in 7 microbes, among them Saccharomyces cerevisiae, Schizosaccharomyces pombe; source RHEA
TG(12:0/15:0/20:0) => DG(20:0/15:0/0:0); enzyme: Triacylglycerol lipase 4; found in 7 microbes, among them Saccharomyces cerevisiae, Schizosaccharomyces pombe; source RHEA
TG(12:0/15:0/22:0) => DG(22:0/15:0/0:0); enzyme: Triacylglycerol lipase 4; found in 7 microbes, among them Saccharomyces cerevisiae, Schizosaccharomyces pombe; source RHEA
TG(12:0/15:0/24:0) => DG(24:0/15:0/0:0); enzyme: Triacylglycerol lipase 4; found in 7 microbes, among them Saccharomyces cerevisiae, Schizosaccharomyces pombe; source RHEA
TG(12:0/15:0/25:0) => DG(25:0/15:0/0:0); enzyme: Triacylglycerol lipase 4; found in 7 microbes, among them Saccharomyces cerevisiae, Schizosaccharomyces pombe; source RHEA
TG(12:0/15:0/26:0) => DG(26:0/15:0/0:0); enzyme: Triacylglycerol lipase 4; found in 7 microbes, among them Saccharomyces cerevisiae, Schizosaccharomyces pombe; source RHEA
TG(12:0/15:0/27:0) => DG(27:0/15:0/0:0); enzyme: Triacylglycerol lipase 4; found in 7 microbes, among them Saccharomyces cerevisiae, Schizosaccharomyces pombe; source RHEA
TG(12:0/15:0/28:0) => DG(28:0/15:0/0:0); enzyme: Triacylglycerol lipase 4; found in 7 microbes, among them Saccharomyces cerevisiae, Schizosaccharomyces pombe; source RHEA
TG(12:0/15:0/29:0) => DG(29:0/15:0/0:0); enzyme: Triacylglycerol lipase 4; found in 7 microbes, among them Saccharomyces cerevisiae, Schizosaccharomyces pombe; source RHEA
TG(12:0/15:0/30:0) => DG(30:0/15:0/0:0); enzyme: Triacylglycerol lipase 4; found in 7 microbes, among them Saccharomyces cerevisiae, Schizosaccharomyces pombe; source RHEA
TG(12:0/15:1(9Z)/15:1(9Z)) => DG(15:1(9Z)/15:1(9Z)/0:0); enzyme: Triacylglycerol lipase 4; found in 7 microbes, among them Saccharomyces cerevisiae, Schizosaccharomyces pombe; source RHEA
TG(12:0/15:1(9Z)/16:0) => DG(16:0/15:1(9Z)/0:0); enzyme: Triacylglycerol lipase 4; found in 7 microbes, among them Saccharomyces cerevisiae, Schizosaccharomyces pombe; source RHEA
TG(12:0/15:1(9Z)/16:1(9Z)) => DG(16:1(9Z)/15:1(9Z)/0:0); enzyme: Triacylglycerol lipase 4; found in 7 microbes, among them Saccharomyces cerevisiae, Schizosaccharomyces pombe; source RHEA
TG(12:0/15:1(9Z)/18:0) => DG(18:0/15:1(9Z)/0:0); enzyme: Triacylglycerol lipase 4; found in 7 microbes, among them Saccharomyces cerevisiae, Schizosaccharomyces pombe; source RHEA
TG(12:0/15:1(9Z)/18:1(9Z)) => DG(18:1(9Z)/15:1(9Z)/0:0); enzyme: Triacylglycerol lipase 4; found in 7 microbes, among them Saccharomyces cerevisiae, Schizosaccharomyces pombe; source RHEA
TG(12:0/16:0/16:0) => 1,2-Diacyl-sn-glycerol (dihexadecanoyl, n-C16:0); enzyme: Triacylglycerol lipase 4; found in 7 microbes, among them Saccharomyces cerevisiae, Schizosaccharomyces pombe; source RHEA
TG(12:0/16:0/16:1(9Z)) => DG(16:1(9Z)/16:0/0:0); enzyme: Triacylglycerol lipase 4; found in 7 microbes, among them Saccharomyces cerevisiae, Schizosaccharomyces pombe; source RHEA
TG(12:0/16:0/18:0) => DG(18:0/16:0/0:0); enzyme: Triacylglycerol lipase 4; found in 7 microbes, among them Saccharomyces cerevisiae, Schizosaccharomyces pombe; source RHEA
TG(12:0/16:0/18:1(9Z)) => DG(18:1(9Z)/16:0/0:0); enzyme: Triacylglycerol lipase 4; found in 7 microbes, among them Saccharomyces cerevisiae, Schizosaccharomyces pombe; source RHEA
TG(12:0/16:0/20:0) => DG(20:0/16:0/0:0); enzyme: Triacylglycerol lipase 4; found in 7 microbes, among them Saccharomyces cerevisiae, Schizosaccharomyces pombe; source RHEA
TG(12:0/16:0/22:0) => DG(22:0/16:0/0:0); enzyme: Triacylglycerol lipase 4; found in 7 microbes, among them Saccharomyces cerevisiae, Schizosaccharomyces pombe; source RHEA
TG(12:0/16:0/24:0) => DG(24:0/16:0/0:0); enzyme: Triacylglycerol lipase 4; found in 7 microbes, among them Saccharomyces cerevisiae, Schizosaccharomyces pombe; source RHEA
TG(12:0/16:0/25:0) => DG(25:0/16:0/0:0); enzyme: Triacylglycerol lipase 4; found in 7 microbes, among them Saccharomyces cerevisiae, Schizosaccharomyces pombe; source RHEA
TG(12:0/16:0/26:0) => DG(26:0/16:0/0:0); enzyme: Triacylglycerol lipase 4; found in 7 microbes, among them Saccharomyces cerevisiae, Schizosaccharomyces pombe; source RHEA
TG(12:0/16:0/27:0) => DG(27:0/16:0/0:0); enzyme: Triacylglycerol lipase 4; found in 7 microbes, among them Saccharomyces cerevisiae, Schizosaccharomyces pombe; source RHEA
TG(12:0/16:0/28:0) => DG(28:0/16:0/0:0); enzyme: Triacylglycerol lipase 4; found in 7 microbes, among them Saccharomyces cerevisiae, Schizosaccharomyces pombe; source RHEA
TG(12:0/16:0/29:0) => DG(29:0/16:0/0:0); enzyme: Triacylglycerol lipase 4; found in 7 microbes, among them Saccharomyces cerevisiae, Schizosaccharomyces pombe; source RHEA
TG(12:0/16:1(9Z)/16:1(9Z)) => 1,2-Diacyl-sn-glycerol (dihexadec-9-enoyl, n-C16:1); enzyme: Triacylglycerol lipase 4; found in 7 microbes, among them Saccharomyces cerevisiae, Schizosaccharomyces pombe; source RHEA
TG(12:0/16:1(9Z)/18:0) => DG(18:0/16:1(9Z)/0:0); enzyme: Triacylglycerol lipase 4; found in 7 microbes, among them Saccharomyces cerevisiae, Schizosaccharomyces pombe; source RHEA
TG(12:0/16:1(9Z)/18:1(9Z)) => DG(18:1(9Z)/16:1(9Z)/0:0); enzyme: Triacylglycerol lipase 4; found in 7 microbes
TG(12:0/16:1(9Z)/22:0) => DG(22:0/16:1(9Z)/0:0); enzyme: Triacylglycerol lipase 4; found in 7 microbes, among them Saccharomyces cerevisiae, Schizosaccharomyces pombe; source RHEA
TG(12:0/18:0/18:0) => 1,2-Dioctadecanoyl-sn-glycerol; enzyme: Triacylglycerol lipase 4; found in 7 microbes, among them Saccharomyces cerevisiae, Schizosaccharomyces pombe; source RHEA
TG(12:0/18:0/20:0) => DG(20:0/18:0/0:0); enzyme: Triacylglycerol lipase 4; found in 7 microbes, among them Saccharomyces cerevisiae, Schizosaccharomyces pombe; source RHEA
TG(12:0/18:0/22:0) => DG(22:0/18:0/0:0); enzyme: Triacylglycerol lipase 4; found in 7 microbes, among them Saccharomyces cerevisiae, Schizosaccharomyces pombe; source RHEA
TG(12:0/18:0/24:0) => DG(24:0/18:0/0:0); enzyme: Triacylglycerol lipase 4; found in 7 microbes, among them Saccharomyces cerevisiae, Schizosaccharomyces pombe; source RHEA
TG(12:0/18:0/25:0) => DG(25:0/18:0/0:0); enzyme: Triacylglycerol lipase 4; found in 7 microbes, among them Saccharomyces cerevisiae, Schizosaccharomyces pombe; source RHEA
TG(12:0/18:0/26:0) => DG(26:0/18:0/0:0); enzyme: Triacylglycerol lipase 4; found in 7 microbes, among them Saccharomyces cerevisiae, Schizosaccharomyces pombe; source RHEA
TG(12:0/18:0/27:0) => DG(27:0/18:0/0:0); enzyme: Triacylglycerol lipase 4; found in 7 microbes, among them Saccharomyces cerevisiae, Schizosaccharomyces pombe; source RHEA
TG(12:0/20:0/20:0) => DG(20:0/20:0/0:0); enzyme: Triacylglycerol lipase 4; found in 7 microbes, among them Saccharomyces cerevisiae, Schizosaccharomyces pombe; source RHEA
TG(12:0/20:0/22:0) => DG(22:0/20:0/0:0); enzyme: Triacylglycerol lipase 4; found in 7 microbes, among them Saccharomyces cerevisiae, Schizosaccharomyces pombe; source RHEA
TG(12:0/20:0/24:0) => DG(24:0/20:0/0:0); enzyme: Triacylglycerol lipase 4; found in 7 microbes, among them Saccharomyces cerevisiae, Schizosaccharomyces pombe; source RHEA
TG(12:0/20:0/25:0) => DG(25:0/20:0/0:0); enzyme: Triacylglycerol lipase 4; found in 7 microbes, among them Saccharomyces cerevisiae, Schizosaccharomyces pombe; source RHEA
TG(12:0/22:0/22:0) => DG(22:0/22:0/0:0); enzyme: Triacylglycerol lipase 4; found in 7 microbes, among them Saccharomyces cerevisiae, Schizosaccharomyces pombe; source RHEA
TG(14:0/14:0/14:1(9Z)) => DG(14:1(9Z)/14:0/0:0); enzyme: Triacylglycerol lipase 4; found in 7 microbes, among them Saccharomyces cerevisiae, Schizosaccharomyces pombe; source RHEA
TG(14:0/14:0/15:0) => DG(15:0/14:0/0:0); enzyme: Triacylglycerol lipase 4; found in 7 microbes, among them Saccharomyces cerevisiae, Schizosaccharomyces pombe; source RHEA
TG(14:0/14:0/15:1(9Z)) => DG(15:1(9Z)/14:0/0:0); enzyme: Triacylglycerol lipase 4; found in 7 microbes, among them Saccharomyces cerevisiae, Schizosaccharomyces pombe; source RHEA
TG(14:0/14:0/16:0) => DG(16:0/14:0/0:0); enzyme: Triacylglycerol lipase 4; found in 7 microbes, among them Saccharomyces cerevisiae, Schizosaccharomyces pombe; source RHEA
TG(14:0/14:0/16:1(9Z)) => DG(16:1(9Z)/14:0/0:0); enzyme: Triacylglycerol lipase 4; found in 7 microbes, among them Saccharomyces cerevisiae, Schizosaccharomyces pombe; source RHEA
TG(14:0/14:0/18:0) => DG(18:0/14:0/0:0); enzyme: Triacylglycerol lipase 4; found in 7 microbes, among them Saccharomyces cerevisiae, Schizosaccharomyces pombe; source RHEA
TG(14:0/14:0/18:1(9Z)) => DG(18:1(9Z)/14:0/0:0); enzyme: Triacylglycerol lipase 4; found in 7 microbes, among them Saccharomyces cerevisiae, Schizosaccharomyces pombe; source RHEA
TG(14:0/14:0/20:0) => DG(20:0/14:0/0:0); enzyme: Triacylglycerol lipase 4; found in 7 microbes, among them Saccharomyces cerevisiae, Schizosaccharomyces pombe; source RHEA
TG(14:0/14:0/22:0) => DG(22:0/14:0/0:0); enzyme: Triacylglycerol lipase 4; found in 7 microbes, among them Saccharomyces cerevisiae, Schizosaccharomyces pombe; source RHEA
TG(14:0/14:0/24:0) => DG(24:0/14:0/0:0); enzyme: Triacylglycerol lipase 4; found in 7 microbes, among them Saccharomyces cerevisiae, Schizosaccharomyces pombe; source RHEA
TG(14:0/14:0/25:0) => DG(25:0/14:0/0:0); enzyme: Triacylglycerol lipase 4; found in 7 microbes, among them Saccharomyces cerevisiae, Schizosaccharomyces pombe; source RHEA
TG(14:0/14:0/26:0) => DG(26:0/14:0/0:0); enzyme: Triacylglycerol lipase 4; found in 7 microbes, among them Saccharomyces cerevisiae, Schizosaccharomyces pombe; source RHEA
TG(14:0/14:0/27:0) => DG(27:0/14:0/0:0); enzyme: Triacylglycerol lipase 4; found in 7 microbes, among them Saccharomyces cerevisiae, Schizosaccharomyces pombe; source RHEA
TG(14:0/14:0/28:0) => DG(28:0/14:0/0:0); enzyme: Triacylglycerol lipase 4; found in 7 microbes, among them Saccharomyces cerevisiae, Schizosaccharomyces pombe; source RHEA
TG(14:0/14:0/29:0) => DG(29:0/14:0/0:0); enzyme: Triacylglycerol lipase 4; found in 7 microbes, among them Saccharomyces cerevisiae, Schizosaccharomyces pombe; source RHEA
TG(14:0/14:1(9Z)/14:1(9Z)) => DG(14:1(9Z)/14:1(9Z)/0:0); enzyme: Triacylglycerol lipase 4; found in 7 microbes, among them Saccharomyces cerevisiae, Schizosaccharomyces pombe; source RHEA
TG(14:0/14:1(9Z)/15:0) => DG(15:0/14:1(9Z)/0:0); enzyme: Triacylglycerol lipase 4; found in 7 microbes, among them Saccharomyces cerevisiae, Schizosaccharomyces pombe; source RHEA
TG(14:0/14:1(9Z)/15:1(9Z)) => DG(15:1(9Z)/14:1(9Z)/0:0); enzyme: Triacylglycerol lipase 4; found in 7 microbes, among them Saccharomyces cerevisiae, Schizosaccharomyces pombe; source RHEA
TG(14:0/14:1(9Z)/16:0) => DG(16:0/14:1(9Z)/0:0); enzyme: Triacylglycerol lipase 4; found in 7 microbes, among them Saccharomyces cerevisiae, Schizosaccharomyces pombe; source RHEA
TG(14:0/14:1(9Z)/16:1(9Z)) => DG(16:1(9Z)/14:1(9Z)/0:0); enzyme: Triacylglycerol lipase 4; found in 7 microbes, among them Saccharomyces cerevisiae, Schizosaccharomyces pombe; source RHEA
TG(14:0/14:1(9Z)/18:0) => DG(18:0/14:1(9Z)/0:0); enzyme: Triacylglycerol lipase 4; found in 7 microbes, among them Saccharomyces cerevisiae, Schizosaccharomyces pombe; source RHEA
TG(14:0/14:1(9Z)/18:1(9Z)) => DG(18:1(9Z)/14:1(9Z)/0:0); enzyme: Triacylglycerol lipase 4; found in 7 microbes, among them Saccharomyces cerevisiae, Schizosaccharomyces pombe; source RHEA
TG(14:0/15:0/15:0) => DG(15:0/15:0/0:0); enzyme: Triacylglycerol lipase 4; found in 7 microbes, among them Saccharomyces cerevisiae, Schizosaccharomyces pombe; source RHEA
TG(14:0/15:0/15:1(9Z)) => DG(15:1(9Z)/15:0/0:0); enzyme: Triacylglycerol lipase 4; found in 7 microbes, among them Saccharomyces cerevisiae, Schizosaccharomyces pombe; source RHEA